Drug: Paroxetine (USP/INN)
KEGG drug D02362

[Properties]
* Formula: C19H20FNO3
* Exact mass: 329.1427
* Mol weight: 329.36

[Efficacy]
* Antidepressant, Selective serotonin reuptake inhibitor (SSRI)

[Targets]
* SLC6A4 (HTT)

[Pathways of the targets]
* Serotonergic synapse (hsa04726)

[Metabolism]
* Enzyme: CYP2D6

[Interactions]
* CYP inhibition: CYP2D6

[Class]
* Neuropsychiatric agent
* DG01659  Selective serotonin reuptake inhibitor (SSRI)
* Metabolizing enzyme substrate
* DG01644  CYP2D6 substrate
* Metabolizing enzyme inhibitor
* DG01645  CYP2D6 inhibitor

[Classification]
* Anatomical Therapeutic Chemical (ATC) classification > N NERVOUS SYSTEM > N06 PSYCHOANALEPTICS > N06A ANTIDEPRESSANTS > N06AB Selective serotonin reuptake inhibitors > N06AB05 Paroxetine
* Drug groups > Neuropsychiatric agent > DG01659  Selective serotonin reuptake inhibitor (SSRI) > DG00944  Paroxetine
* Drug groups > Metabolizing enzyme substrate > DG01644  CYP2D6 substrate > DG00944  Paroxetine
* Drug groups > Metabolizing enzyme inhibitor > DG01645  CYP2D6 inhibitor > DG00944  Paroxetine
* Target-based classification of drugs > Transporters > Solute carrier family > SLC6 > SLC6A4 (HTT)
* Drug metabolizing enzymes and transporters [br08309.html] > Drug metabolizing enzymes

[Comment]
* Fluoxetine derivative
* Same as: C07415
* ATC code: N06AB05
* Chemical structure group: DG00944
* Product (DG00944): D02260<JP/US> D05374<US> D05375<US>

[Cross-references]
* CAS: 61869-08-7
* PubChem: 7849421
* ChEBI: 7936
* PDB-CCD: 8PR[PDBj]
* LigandBox: D02362
* J-GLOBAL: J259.859K
